Tatdn3 (MGI:MGI:1916222)
Organism: Mus musculus
Type: Gene Ontology causal activity model

Other statements:
- Tatdn3 (located in mitochondrion) [high throughput direct assay: PMID 18614015]